Reaction: Avenastenone (MNXM10754) + H(+) (MNXM1) + NADPH (MNXM738702) = NADP(+) (MNXM5) + avenasterol (MNXM737159)
Mass and charge balanced.
Compounds:
- Avenastenone (MNXM10754; chebi:182502), C29H46O, charge 0, SMILES C/C=C(/CC[C@@H](C)[C@H]1CC[C@H]2C3=CC[C@H]4CC(=O)CC[C@]4(C)[C@H]3CC[C@]12C)C(C)C
- H(+) (MNXM1; mnx:PROTON), H, charge 1, SMILES [H+]
- NADPH (MNXM738702; chebi:57783), C21H26N7O17P3, charge -4, SMILES NC(=O)C1=CN([C@@H]2O[C@H](COP(=O)([O-])OP(=O)([O-])OC[C@H]3O[C@@H](N4C=NC5=C4N=CN=C5N)[C@H](OP(=O)([O-])[O-])[C@@H]3O)[C@@H](O)[C@H]2O)C=CC1
- NADP(+) (MNXM5; chebi:58349), C21H25N7O17P3, charge -3, SMILES NC(=O)C1=CC=C[N+]([C@@H]2O[C@H](COP(=O)([O-])OP(=O)([O-])OC[C@H]3O[C@@H](N4C=NC5=C4N=CN=C5N)[C@H](OP(=O)([O-])[O-])[C@@H]3O)[C@@H](O)[C@H]2O)=C1
- avenasterol (MNXM737159; chebi:166888), C29H48O, charge 0, SMILES C/C=C(/CC[C@@H](C)[C@H]1CC[C@H]2C3=CC[C@H]4C[C@@H](O)CC[C@]4(C)[C@H]3CC[C@]12C)C(C)C

The same reaction in each source database:
- KEGG: Avenastenone + NADPH + H+ <=> Delta7-Avenasterol + NADP+
- MetaCyc: avenasterol + NADP+ <= avenastenone + NADPH + H+
- ModelSEED: NADPH + H+ + 5alpha-stigmasta-7,Z-24(28)-dien-3-one = NADP + avenasterol

Names: delta7-avenasterol:NADP+ 3-oxidoreductase; RXN-11939.c; 3beta-hydroxysteroid 3-dehydrogenase
EC numbers: 1.1.1.-; 1.1.1.270 (3beta-hydroxysteroid 3-dehydrogenase)
Source identifiers: KEGG R12401, MetaCyc RXN-11939, ModelSEED rxn22250
MetaNetX MNXR117241
